Organism: Serratia proteamaculans 568
Source: RegPrecise 3
Regulator type: Transcription factor
Regulation mode: repressor (activator)
Size: 5 genes in 5 operons
Method: comparative genomics reconstruction; positions are relative to the first gene's start codon

Regulated operons:
- yeeO. Site: ATTTGAAATGTTGTTTCACTT at -39 (score 5.2). Genes: yeeO (Spro_3106): predicted multidrug efflux system, MATE family.
- ppsA. Site: AAgTaAAACAcTaTTTCAaaT at -364 (score 5.2). Genes: ppsA (Spro_2174): Phosphoenolpyruvate synthase (EC 2.7.9.2).
- kdgK. Site: AAATAAAACGTTGTTTTATTT at -105 (score 6.2). Genes: kdgK (Spro_4750): 2-dehydro-3-deoxygluconate kinase (EC 2.7.1.45).
- pykF. Site: AAtaacAACAcatTTTCATcT at -203 (score 4.1). Genes: pykF (Spro_2187): Pyruvate kinase (EC 2.7.1.40).
- ppsR. Site: ATTTGAAATAGTGTTTTACTT at -134 (score 5.2). Genes: ppsR (Spro_2173): PEP synthetase regulatory protein.

Regulon: KdgR regulon
Biological process: Pectin and polygalacturonate utlization
Effector: 2-keto-3-deoxygluconate
Regulator family: IclR
Regulator locus tag: Spro_2122
Regulog: KdgR - Enterobacteriales
